Compound: 3-Dimethylallyl-beta-hydroxy-L-tyrosyl-[pcp]
KEGG compound C12460

[Properties]
* Formula: C14H18NO3SR

[Reactions]
* beta-Hydroxy-L-tyrosyl-[pcp] <=> 3-Dimethylallyl-beta-hydroxy-L-tyrosyl-[pcp] (R06760)
* 3-Dimethylallyl-beta-hydroxy-L-tyrosyl-[pcp] <=> 3-Dimethylallyl-4-hydroxybenzaldehyde (R06761)

[Pathways]
* Novobiocin biosynthesis (map00401)
* Biosynthesis of secondary metabolites (map01110)

[Comment]
* Generic compound in reaction hierarchy
* R = PCP (peptidyl carrier protein)

[Cross-references]
* PubChem: 582850
* ChEBI: 31114
